# RBSN (rabenosyn, RAB effector)

Organism: Homo sapiens
Source: CollecTRI2
Regulator class: DNA-binding transcription factor
Content: signed links from curated resources and from text mining of abstracts (ExTRI2); counts in brackets are statements of an increase or a decrease

Activated targets (1):
- MMP14 (matrix metallopeptidase 14): ExTRI2; PMID 25049275
